Automatic matches of the figure's words to Mus musculus gene names (unchecked): oh, Aldh2, cri

Caption: Model of acetaldehyde-induced DNA damage and maintenance of genome stability by persimmon polyphenols. (Left) In the absence of persimmon polyphenols, acetaldehyde produced from ethanol induces DNA adducts/interstrand cross-links (ICLs). In the S phase of the cell cycle, replication forks encounter acetaldehyde-induced DNA damage and are recognised by FA pathway components and DSBs are generated by nucleolytic incision. Double-strand breaks (DSBs) in S phase are repaired by homologous recombination (HR). In G1 phase, acetaldehyde-induced DNA damage might be recognised and cleaved by unidentified endonuclease to generate DSBs. DSBs in G1 phase are repaired by non-homologous end-joining (NHEJ). (Right) In the presence of persimmon polyphenols or EGC, acetaldehyde bridges polyphenols or is used for polyphenol aggregation. As a result, acetaldehyde is removed from the medium.
Paper: Polyphenols from persimmon fruit attenuate acetaldehyde-induced DNA double-strand breaks by scavenging acetaldehyde. Kenichiro Matsuzaki, et al. Sci Rep. 2022;12:10300. PMC9206672, F6
Pathway figure: Polyphenols from persimmon fruit attenuate acetaldehyde-induced DNA double-strand breaks by scavenging acetaldehyde
